2-methoxy-6-polyprenylphenol 4-hydroxylase
Rhea reaction RHEA:81295

Enzyme classification: EC 1.14.15.46, 2-methoxy-6-polyprenylphenol 4-hydroxylase
Equation: 2-methoxy-6-(all-trans-decaprenyl)phenol + 2 reduced [2Fe-2S]-[ferredoxin] + O2 + 2 H(+) = 2-methoxy-6-(all-trans-decaprenyl)benzene-1,4-diol + 2 oxidized [2Fe-2S]-[ferredoxin] + H2O
Left side:
- 2-methoxy-6-(all-trans-decaprenyl)phenol [2-decaprenyl-6-methoxyphenol]: CHEBI:50774; formula C57H88O2, charge 0; SMILES COc1cccc(C/C=C(\C)CC/C=C(\C)CC/C=C(\C)CC/C=C(\C)CC/C=C(\C)CC/C=C(\C)CC/C=C(\C)CC/C=C(\C)CC/C=C(\C)CCC=C(C)C)c1O
- O2 [dioxygen]: CHEBI:15379; formula O2, charge 0; SMILES O=O
- 2 x reduced [2Fe-2S]-[ferredoxin]: GENERIC:10001; reactive part [2Fe-2S](1+) (CHEBI:33738)
- 2 x H(+) [hydron]: CHEBI:15378; formula H, charge 1; SMILES [H+]
Right side:
- 2-methoxy-6-(all-trans-decaprenyl)benzene-1,4-diol [2-decaprenyl-6-methoxyhydroquinone]: CHEBI:64180; formula C57H88O3, charge 0; SMILES COc1cc(O)cc(C/C=C(\C)CC/C=C(\C)CC/C=C(\C)CC/C=C(\C)CC/C=C(\C)CC/C=C(\C)CC/C=C(\C)CC/C=C(\C)CC/C=C(\C)CCC=C(C)C)c1O
- H2O [water]: CHEBI:15377; formula H2O, charge 0; SMILES O
- 2 x oxidized [2Fe-2S]-[ferredoxin]: GENERIC:10000; reactive part [2Fe-2S](2+) (CHEBI:33737)
Reaction SMILES (left to right): COC1=CC=CC(C/C=C(\C)CC/C=C(\C)CC/C=C(\C)CC/C=C(\C)CC/C=C(\C)CC/C=C(\C)CC/C=C(\C)CC/C=C(\C)CC/C=C(\C)CCC=C(C)C)=C1O.S1[Fe]S[Fe+]1.S1[Fe]S[Fe+]1.O=O.[H+].[H+]>>COC1=C(O)C(C/C=C(\C)CC/C=C(\C)CC/C=C(\C)CC/C=C(\C)CC/C=C(\C)CC/C=C(\C)CC/C=C(\C)CC/C=C(\C)CC/C=C(\C)CCC=C(C)C)=CC(O)=C1.S1[Fe+]S[Fe+]1.S1[Fe+]S[Fe+]1.[H]O[H]
Status: approved, chemically balanced.
Gene Ontology function: GO:0120538 2-methoxy-6-polyprenolphenol 4-hydroxylase activity
Cross-references: MetaCyc RXN-9234
Specific form of: a 2-methoxy-6-(all-trans-polyprenyl)phenol + 2 reduced [2Fe-2S]-[ferredoxin] + O2 + 2 H(+) = a 2-methoxy-6-(all-trans-polyprenyl)benzene-1,4-diol + 2 oxidized [2Fe-2S]-[ferredoxin] + H2O (RHEA:81183)

Enzymes curated in Swiss-Prot (5 proteins, 5 organisms):
- Bos taurus (Bovine): COQ6, Ubiquinone biosynthesis monooxygenase COQ6, mitochondrial (Q2KIL4; by sequence model)
- Homo sapiens (Human): COQ6, Ubiquinone biosynthesis monooxygenase COQ6, mitochondrial (Q9Y2Z9; curator inference; PMID:38425362)
- Mus musculus (Mouse): Coq6, Ubiquinone biosynthesis monooxygenase COQ6, mitochondrial (Q8R1S0; by sequence model)
- Rattus norvegicus (Rat): Coq6, Ubiquinone biosynthesis monooxygenase COQ6, mitochondrial (Q68FU7; by sequence model)
- Schizosaccharomyces pombe (strain 972 / ATCC 24843) (Fission yeast): coq6, Ubiquinone biosynthesis monooxygenase COQ6, mitochondrial (Q9Y7Z9; by sequence model)

Literature: PMID:38425362
